Reaction: UDP (MNXM1102128) + H(+) (MNXM1) + [Protein]-3-O-(N-acetyl-D-glucosaminyl)-L-serine (MNXM727789) = UDP-N-acetyl-alpha-D-glucosamine (MNXM1104529) + [Protein]-L-serine (MNXM728740)
Mass and charge balanced.

The same reaction in each source database:
- KEGG: UDP-N-acetyl-alpha-D-glucosamine + [Protein]-L-serine <=> UDP + [Protein]-3-O-(N-acetyl-D-glucosaminyl)-L-serine

Names: UDP-N-acetyl-D-glucosamine:protein-O-beta-N-acetyl-D-glucosaminyl transferase; protein O-GlcNAc transferase
EC numbers: 2.4.1.255 (protein O-GlcNAc transferase)
Source identifiers: KEGG R09676
MetaNetX MNXR150594
